EC 3.4.24.B4: matrix metalloproteinase-13 (BRENDA) (part 9 of 13)
Reaction: proteolytic degradation of proteins

Expression:
- GDNF-induced MMP-13 expression and glioma migration are attenuated by MEK/extracellular signal-regulating kinase and c-Jun N-terminal protein kinase inhibitors, PD98059 and SP600125, as well as ERK and JNKdominant-negative mutants. AP-1 inhibitors, tanshinone IIA and curcumin, also reduce GDNF-induced glioma cell migration; Homo sapiens [Lu 2010]
- down-regulated (17beta-estadiol reduces the MMP-13 promoter activity); Oryctolagus cuniculus [Achari 2009]
- down-regulated (HDAC4 represses MMP-13 transcription in osteoblastic cells, and parathyroid hormone controls this repression); Mus musculus [Shimizu 2010]
- down-regulated (HDAC4 represses MMP-13 transcription in osteoblastic cells, and parathyroid hormone controls this repression. HDAC4 interacts with Runx2 on the RD site of the MMP-13 promoter. Binding of HDAC4 to Runx2 is decreased after PTH stimulation); Rattus norvegicus [Shimizu 2010]
- down-regulated (MMP-13-shRNA for 24 h significantly inhibits hypoxia-stimulated MMP-13 mRNA expression in cell lysate and enzyme activity in supernatant); Rattus norvegicus [Lu 2009]
- down-regulated (Roxithromycin suppresses the expression of MMP-13 mRNA not only in Ca9-22 cells, but also in other human epithelial cell lines. Roxithromycin strongly inhibits the expression of Runx2 mRNA. Furthermore, Runx2 siRNA inhibits the induction of MMP-13 in Ca9-22 cells); Homo sapiens [Tabuchi 2009]
- down-regulated (avocado/soybean unsaponifiables reduce the expression of MMP-13 in cartilage); Canis lupus familiaris [Boileau 2009]
- down-regulated (both the JNK inhibitor SP 600125 and PI-3K/Akt inhibitor LY 294002 can inhibit chloramphenicol-induced c-Jun phosphorylation, MMP-13 expression, and cell invasion); Homo sapiens [Li 2010]
- down-regulated (doxycycline decreases MMP-13 expression in synoviocytes but not cartilage); Homo sapiens [Fortier 2010]
- down-regulated (epigallocatechin-3-gallate, EGCG, from Camellia sinensis inhibits advanced glycation end product-induced expression of matrix metalloproteinase-13 in chondrocytes involving suppression of p38-MAPK and JNK activation, overview); Homo sapiens [Rasheed 2009]
- down-regulated (glucosamine-hydrochloride differentially downregulates COX-2 andMMP-13 expression in the interleukin-1beta-treated or phorpbol-12-myristate-13-acetate-treated skin fibroblasts via the p38 MAPK-independent COX-2 translational inhibition and the p38 MAPK-dependent MMP-13 transcriptional suppression, respectively); Homo sapiens [Hong 2009]
- down-regulated (keratinocytes transfected with siRNA for MMP-13 exhibit downregulation of mRNA and protein expression of the MMP); Mus musculus [Hattori 2009]
- down-regulated (p38gamma mitogen-activated protein kinase suppresses chondrocyte production of MMP-13 in response to catabolic stimulation. Inhibition of both p38alpha and p38gamma with BIRB796 results in less inhibition of MMP-13 production in response to interleukin-1beta or FN-f than does inhibition of only p38alpha with SB203580); Homo sapiens [Long 2010]
- down-regulated (siRNA knockdown of transcription factor Runx2 decreases MMP-13 expression in giant cell tumor stromal cells); Homo sapiens [Mak 2009]
- down-regulated (the NF-kappaB inhibitors fenofibrate, N-acetylcysteine and MG132 decrease MMP-13 expression in interleukin-1beta-stimulated fibroblast-like synoviocytes); Homo sapiens [Kim 2009]
- down-regulated (transfection of chondrocytes with adenovirus overexpressing constitutive active ALK1 increased MMP-13 expression, while small interfering RNA against ALK1 decreases MMP-13 expression to nondetectable levels); Mus musculus [Blaney Davidson 2009]
- in the chondrocytes pretreated with the JNK inhibitor SP600125, stimulation with interleukin-1beta shows an 88% increase in miR-27b expression and an 14fold increase in MMP-13 mRNA expression compared with controls. Pretreatment of osteoarthritic chondrocytes with the p38 MAPK inhibitor SB202190 suppresses interleukin-1beta-induced MMP-13 mRNA expression by 90% (up-regulated); Homo sapiens [Akhtar 2010]
- up-regulated ((Z)-1-[N-methyl-N-[6-(N-methylammoniohexyl)amino]]diazen-1-ium-1,2-diolate, i.e. MAHMA-NONOate, induces the expression of MMP-13 via release of NO, which induces MMP-13 expression by JNK and NF-kappaB activation in chondrocytes, mechanism, overview. NO-induced MMP-13 expression is not suppressed by extracellular signal-regulated kinase inhibitor PD98059, or inhibitors of p38 kinase, i.e. SB203580, but is inhibited by a c-jun terminal kinase inhibitor SP600125 and inhibitors of NF-kappaB, i.e. SN-50); Homo sapiens [Yang 2011]
- up-regulated (1,25-dihydroxy vitamin D3, 1,25D3, and T3 hormones induce MMP-13 expression in osteoblasts and are important for enzyme regulation in bone. The activation of MMP-13 expression by T3 is in a competitive balance with the regulation of osteocalcin expression, overview. PKA inhibitor HA1004 stimulates 1,25D3 activation of MMP-13 expression and reduces the stimulation by T3); Mus musculus [Varga 2009]
- up-regulated (ALK1 stimulates MMP-13 expression in chondrocytes); Homo sapiens [Blaney Davidson 2009]
- up-regulated (BMP-2 siRNA induces a 60% increase in the expression of MMP-13 protein and a marked increase in the staining intensity for MMP-13 in the epithelial region of the BMP-2 siRNA treated mandibles); Mus musculus [Fukui 2010]
- up-regulated (Cyr61 increases the binding of c-Fos and c-Jun to the activator protein-1 element on the MMP-13 promoter, and Cyr61 enhances the migration of chondrosarcoma cells by increasing MMP-13 expression through the alphanybeta3 integrin receptor, FAK, ERK, c-Fos/c-Jun and activator protein-1 signal transduction pathway. The upregulation of MMP-13 is antagonized by decoy agonist AP-1-binding site, AP-1 oligonucleotide, but not by NF-kappaB oligonucleotide or scrambled oligonucleotide, as well as by RGD, PD98059 and FAK(Y397F) and ERK2 mutant. Pretreatment with RGD and PD98059 or transfection with FAK and ERK2 mutant of JJ012 cells inhibits the Cyr61-induced increase in AP-1 promoter activity); Homo sapiens [Tan 2009a]
- up-regulated (ER-alpha upregulates MMP-13 expression and acts via an AP-1 regulatory site on the MMP-13 promoter, ER-alpha influences the MMP-13 activity mediated by two separate transcriptional activation domains, AF-1 and AF-2, overview. Both AF-1 and AF-2 domains of ER-alpha are required for regulation of MMP-13 promoter activity); Oryctolagus cuniculus [Achari 2009]
- up-regulated (MMP-13 expression is increased by NO and interleukin-1beta); Canis lupus familiaris [Boileau 2009]
- up-regulated (MMP-13 expression is induced by advanced glycation end products, e.g. pentosidine or N3-carboxymethyllysine, the induction is significantly inhibited by SB202190 and SP600125); Homo sapiens [Rasheed 2009]
- up-regulated (MMP-13 gene expression is upregulated in fish groups kept at 16°C around smoltification. MMP-13 gene expression is significantly higher at 6 and 9 weeks in the 16°C compared to 6 and 9 weeks respectively in the 10°C group); Salmo salar [Wargelius 2010]
- up-regulated (MMP13 expression is transiently induced by wounding, MMP-13 expression is negligible in the normal unwounded skin at day 0, but it increases on days 1 to 7 upon wounding, diminishes on day 14 and disappears on day 28); Mus musculus [Hattori 2009]
- up-regulated (adiponectin and interleukin-1beta induce MMP-13 expression and secretion in cell cultures, adiponectin plays a role in the pathogenesis of arthritis as a proinflammatory mediator); Homo sapiens [Choi 2009]
- up-regulated (after epidermal growth factor stimulation MMP13 is up-regulated); Mus musculus, Homo sapiens [Meierjohann 2010]
- up-regulated (chloramphenicol causes mitochondrial stress, decreases ATP biosynthesis, and induces MMP-13 expression, and solid-tumor cell invasion. Chloramphenicol also activated c-Jun N-terminal kinases, JNK, and PI-3K/Akt signaling, leading to c-Jun protein phosphorylation. The activated c-Jun protein activates binding to the MMP-13 promoter and also upregulates the amount of MMP-13. Other antibiotics that cause mitochondrial stress and a decrease in ATP biosynthesis also induce MMP-13 expression. Chloramphenicol-induction of MMP-13 expression is observed in nine solid-tumor cell lines, including H1299, HepG2, A549, CL-10, NCI-N87, Huh7, SAS, GBM8401, and Hep1, but not in leukemia suspensions, including THP-1, HL-60, and Jurkat cells); Homo sapiens [Li 2010]
- up-regulated (connective tissue growth factor, CTGF, a secreted protein that binds to integrins, increases the migration and expression of MMP-13 in chondrosarcoma JJ012 cells through the alphanybeta3 integrin, FAK, ERK, and NF-kappaB signal transduction pathway. The induction is inhibited by MAPK kinase inhibitors PD98059 and U0126, but not by RAD peptide. Also treatment of JJ012 cells with NF-kappaB inhibitor PDTC or IkappaB protease inhibitor TPCK inhibits CTGF-induced cell migration and MMP-13 up-regulation, overview); Homo sapiens [Tan 2009b]
- up-regulated (glial cell line-derived neurotrophic factor, GDNF, induces cell migration and MMP-13 expression in glioma cells); Homo sapiens [Lu 2010]
- up-regulated (hypoxia increases MMP-13 protein and mRNA levels in primary rat astrocyte cultures. c-Fos and c-Jun are involved in hypoxia-induced up-regulation of MMP-13 expression in primary cultured astrocytes); Rattus norvegicus [Lu 2009]
- up-regulated (ibuprofen upregulates expressions of MMP-13 both at mRNA and protein levels); Rattus norvegicus [Tsai 2010]
- up-regulated (inhibitor of growth 2, ING2, upregulates expression of MMP13, which enhances cancer invasion and metastasis. MMP13 expression is further enhanced by combination of the synergistically acting ING2 and HDAC1); Homo sapiens [Kumamoto 2009]
- up-regulated (interleukin-1 and oncostatin M induce MMP-13 expression); Homo sapiens, Rattus norvegicus, Bos taurus [Baragi 2009]
- up-regulated (interleukin-1beta and FN-f stimulate MMP-13 expression, dependent on AP-1 activation); Homo sapiens [Long 2010]
- up-regulated (interleukin-1beta and tumor necrosis factor-alpha induce MMP-13 expression. When CCAAT/enhancer binding protein beta, i.e. C/EBPbeta and liver-enriched activator protein, LAP, are overexpressed in C-28/I2 cells, endogenous MMP-13 expression is stimulated up to 32fold. Both C/EBPbeta and AP-1 are essential regulators of the MMP-13 promoter); Homo sapiens [Hayashida 2009]
- up-regulated (interleukin-1beta induces MMP-13 expression, mediated by extracellular signal-regulated protein kinase, p38 kinase, and c-Jun N-terminal kinase of the MAPK family signal transduction molecules. The interleukin-1beta-induced expression of MMP-13 is selectively inhibited by ERK MAPK pathway inhibitor U0126 and by the imidazo[5,1-c][1,4]thiazine derivative ITZ-1 in vivo, overview); Rattus norvegicus [Kimura 2009]
- up-regulated (interleukin-1beta induces MMP-13 expression, mediated by extracellular signal-regulated protein kinase, p38 kinase, and c-Jun N-terminal kinase of the MAPK family signal transduction molecules. The interleukin-1beta-induced expression of MMP-13 is selectively inhibited by ERK MAPK pathway inhibitor U0126, and by the imidazo[5,1-c][1,4]thiazine derivative ITZ-1, overview. It is also less selectively inhibited by the p38 kinase inhibitor SB203580 and the JNK inhibitor SP600125); Homo sapiens [Kimura 2009]
- up-regulated (interleukin-1beta induces MMP-13 expression, which is potently inhibited by interferon-gamma healthy chondrocytes mediated by STAT1); Homo sapiens [Ahmad 2009b]
- up-regulated (interleukin-1beta treatment induces COX-2 and MMP-13 expressions in association with activation of ERKs, p38 MAPK, JNKs, and NF-kappaB in skin fibroblasts. Phorbol-12-myristate-13-acetate treatment also induces COX-2 and MMP-13 expressions in association with p38 MAPK activation); Homo sapiens [Hong 2009]
- up-regulated (mechanical strain induction of MMP-13 by high mechanical forces, with receptor of platelet-derived growth factor receptor alpha, PDGFR-alpha, as a potential mechanoreceptor in the MMP-13 induction, inhibited by platelet-derived growth factor receptor inhibitor AG1296, overview. The receptor performs autophosphorylation under mechanical stress); Mus musculus [Yang 2009]
- up-regulated (parathyroid hormone acts via protein kinase A to phosphorylate and stimulate the transactivation of Runx2 for MMP-13 promoter. Runx2 is phosphorylated on Ser28 and Thr340 after 8-bromo cyclic adenosine monophosphate treatment. Runx2 construct having mutations at three phosphorylation sites, S28, S347 and T340, is unable to stimulate MMP-13 promoter activity); Rattus norvegicus [Selvamurugan 2009]
- up-regulated (parathyroid hormone, PTH, stimulation of the MMP-13 promoter in the osteosarcoma cell line UMR-106-01, as well as in primary osteoblastic cells. Trichostatin A, an HDAC inhibitor, markedly stimulated basal transcription from the MMP-13 promoter in UMR 106-01 cells); Rattus norvegicus [Shimizu 2010]
- up-regulated (pyrrolidine dithiocarbamate, a NF-kappaB inhibitor, upregulates MMP-1 and MMP-13 in interleukin-1beta-stimulated rheumatoid arthritis fibroblast-like synoviocytes in a stimuli-specific manner or by an NF-kappaB independent mechanism); Homo sapiens [Kim 2009]
- up-regulated (significantly elevated levels of MMP-13 mRNA and protein in case of lipopolysaccharide-induced inflammation throughout 30 days); Rattus norvegicus [Emingil 2010]
- up-regulated (strong stimulus of a combination of interleukin-1alpha plus oncostatin M, inducing MMP13 expression); Homo sapiens [Li 2011]
- up-regulated (the Runx2 transcription factor is known to have a binding site in the MMP-13 promoter region and activates MMP-13 expression constitutively in giant cell tumor cells. Inhibition of the ERK and JNK signaling pathways inhibits the upregulation of MMP-13 in these cells); Homo sapiens [Mak 2009]
- up-regulated (the bFGF-ERK-Elk-1 signaling axis is responsible for the potent induction of MMP-13 in primary articular chondrocytes. Phosphorylation renders Elk-1 competent for induction of MMP-13 gene transcription, while sumoylation has the opposite effect. Unphosphorylatable Elk-1 S383A mutant and unphosphorylated Elk-1 are inactive, while mutation of the SUMO modification site of Elk-1 to GAL4-Elk-1K230R/K249R increases its activity. bFGF-mediated activation of Elk-1 is regulated by the SUMO pathway); Homo sapiens [Im 2009]
- up-regulated (transfection of chondrocytes with adenovirus overexpressing constitutive active ALK1 increased MMP-13 expression, while small interfering RNA against ALK1 decreases MMP-13 expression to nondetectable levels); Mus musculus [Blaney Davidson 2009]

Localisation:
- interleukin-1 at 2 ng/ml stimulates the secretion of MMP-13 in both osteoarthritis or rheumatoid arthritis chondrocytes; Homo sapiens [Julovi 2010]
- cytoplasm; Homo sapiens [Luukkaa 2009, Leonardi 2010, Zhang 2010]
- extracellular; Homo sapiens, Canis lupus familiaris [Choi 2009, Boileau 2009, Hernandez Rios 2009, Kardesler 2010]
- extracellular (MMP-13 is secreted); Mus musculus, Homo sapiens [Mak 2010]
- extracellular (hypoxia increases MMP-13 protein secretion from astrocytes); Rattus norvegicus [Lu 2009]
- extracellular (secretion); Rattus norvegicus [Barmina 1999]
- extracellular (the enzyme is secreted); Homo sapiens [Julovi 2010]
- extracellular matrix; Homo sapiens, Mus musculus, Rattus norvegicus, Bos taurus, Canis lupus familiaris, Salmo salar [Ansell 2009, Lausch 2009, Hattori 2009, Rasheed 2009, Baragi 2009, Hayashida 2009, Borzi 2010, Settle 2010, Cheng 2009, Li 2009, Lederle 2010, Varga 2009, Wargelius 2010, Yang 2009, Lu 2009, Blaney Davidson 2009, Nuti 2009, Im 2009, Leonardi 2010, Long 2010, Kim 2010]
- extracellular secretion of MMP-13 protein to the culture supernatant of chondrocytes; Homo sapiens [Akhtar 2010]
- fibrillar collagen (gold-labeled MMP-13 is closely associated with collagen fibrils); Rattus norvegicus [Nakamura 2004]
- intracellular (in cartilage); Homo sapiens [Julovi 2010]
- nucleus (MMP-13 activation and its nuclear translocation is an early consequence of an ischemic stimulus); Homo sapiens, Rattus norvegicus [Cuadrado 2009]

References:
[Barmina 1999] Barmina, O.Y.; Walling, H.W.; Fiacco, G.J.; Freije, J.M.; Lopez-Otin, C.; Jeffrey, J.J.; Partridge, N.C. Collagenase-3 binds to a specific receptor and requires the low density lipoprotein receptor-related protein for internalization (1999), J. Biol. Chem., 274, 30087-30093.
[Nakamura 2004] Nakamura, H.; Sato, G.; Hirata, A.; Yamamoto, T. Immunolocalization of matrix metalloproteinase-13 on bone surface under osteoclasts in rat tibia (2004), Bone, 34, 48-56.
[Cuadrado 2009] Cuadrado, E.; Rosell, A.; Borrell-Pages, M.; Garcia-Bonilla, L.; Hernandez-Guillamon, M.; Ortega-Aznar, A.; Montaner, J. Matrix metalloproteinase-13 is activated and is found in the nucleus of neural cells after cerebral ischemia (2009), J. Cereb. Blood Flow Metab., 29, 398-410.
[Luukkaa 2009] Luukkaa, H.; Klemi, P.; Leivo, I.; Maekitie, A.A.; Irish, J.; Gilbert, R.; Perez-Ordonez, B.; Hirsimaeki, P.; Vahlberg, T.; Kivisaari, A.; Kaehaeri, V.M.; Grenman, R. Expression of matrix metalloproteinase-1, -7, -9, -13, Ki-67, and HER-2 in epithelial-myoepithelial salivary gland cancer (2009), Head Neck, 32, 1019-1027.
[Tsai 2010] Tsai, W.C.; Hsu, C.C.; Chang, H.N.; Lin, Y.C.; Lin, M.S.; Pang, J.H. Ibuprofen upregulates expressions of matrix metalloproteinase-1, -8, -9, and -13 without affecting expressions of types I and III collagen in tendon cells (2010), J. Orthop. Res., 28, 487-491.
[Ansell 2009] Ansell, A.; Jerhammar, F.; Ceder, R.; Grafstroem, R.; Grenman, R.; Roberg, K. Matrix metalloproteinase-7 and -13 expression associate to cisplatin resistance in head and neck cancer cell lines (2009), Oral Oncol., 45, 866-871.
[Lausch 2009] Lausch, E.; Keppler, R.; Hilbert, K.; Cormier-Daire, V.; Nikkel, S.; Nishimura, G.; Unger, S.; Spranger, J.; Superti-Furga, A.; Zabel, B. Mutations in MMP9 and MMP13 determine the mode of inheritance and the clinical spectrum of metaphyseal anadysplasia (2009), Am. J. Hum. Genet., 85, 168-178.
[Hattori 2009] Hattori, N.; Mochizuki, S.; Kishi, K.; Nakajima, T.; Takaishi, H.; DArmiento, J.; Okada, Y. MMP-13 plays a role in keratinocyte migration, angiogenesis, and contraction in mouse skin wound healing (2009), Am. J. Pathol., 175, 533-546.
[Fukui 2010] Fukui, T.; Suga, T.; Iida, R.H.; Morito, M.; Luan, X.; Diekwisch, T.G.; Nakamura, Y.; Yamane, A. BMP-2 regulates the formation of oral sulcus in mouse tongue by altering the balance between TIMP-1 and MMP-13 (2010), Anat. Rec. (Hoboken), 293, 1408-1415.
[Emingil 2010] Emingil, G.; Afacan, B.; Tervahartiala, T.; Toez, H.; Atilla, G.; Sorsa, T. GCF and serum myeloperoxidase and matrix metalloproteinase-13 levels in renal transplant patients (2010), Arch. Oral Biol., 55, 719-727.
[Choi 2009] Choi, H.M.; Lee, Y.A.; Lee, S.H.; Hong, S.J.; Hahm, D.H.; Choi, S.Y.; Yang, H.I.; Yoo, M.C.; Kim, K.S. Adiponectin may contribute to synovitis and joint destruction in rheumatoid arthritis by stimulating vascular endothelial growth factor, matrix metalloproteinase-1, and matrix metalloproteinase-13 expression in fibroblast-like synoviocytes more than proinflammatory mediators (2009), Arthritis Res. Ther., 11, R161.
[Boileau 2009] Boileau, C.; Martel-Pelletier, J.; Caron, J.; Msika, P.; Guillou, G.B.; Baudouin, C.; Pelletier, J.P. Protective effects of total fraction of avocado/soybean unsaponifiables on the structural changes in experimental dog osteoarthritis: inhibition of nitric oxide synthase and matrix metalloproteinase-13 (2009), Arthritis Res. Ther., 11, R41.
[Rasheed 2009] Rasheed, Z.; Anbazhagan, A.N.; Akhtar, N.; Ramamurthy, S.; Voss, F.R.; Haqqi, T.M. Green tea polyphenol epigallocatechin-3-gallate inhibits advanced glycation end product-induced expression of tumor necrosis factor-alpha and matrix metalloproteinase-13 in human chondrocytes (2009), Arthritis Res. Ther., 11, R71.
[Baragi 2009] Baragi, V.M.; Becher, G.; Bendele, A.M.; Biesinger, R.; Bluhm, H.; Boer, J.; Deng, H.; Dodd, R.; Essers, M.; Feuerstein, T. et al. A new class of potent matrix metalloproteinase 13 inhibitors for potential treatment of osteoarthritis: Evidence of histologic and clinical efficacy without musculoskeletal toxicity in rat models (2009), Arthritis Rheum., 60, 2008-2018.
[Hayashida 2009] Hayashida, M.; Okazaki, K.; Fukushi, J.; Sakamoto, A.; Iwamoto, Y. CCAAT/enhancer binding protein beta mediates expression of matrix metalloproteinase 13 in human articular chondrocytes in inflammatory arthritis (2009), Arthritis Rheum., 60, 708-716.
[Akhtar 2010] Akhtar, N.; Rasheed, Z.; Ramamurthy, S.; Anbazhagan, A.N.; Voss, F.R.; Haqqi, T.M. MicroRNA-27b regulates the expression of matrix metalloproteinase 13 in human osteoarthritis chondrocytes (2010), Arthritis Rheum., 62, 1361-1371.
[Borzi 2010] Borzi, R.M.; Olivotto, E.; Pagani, S.; Vitellozzi, R.; Neri, S.; Battistelli, M.; Falcieri, E.; Facchini, A.; Flamigni, F.; Penzo, M.; Platano, D.; Santi, S.; Facchini, A.; Marcu, K.B. Matrix metalloproteinase 13 loss associated with impaired extracellular matrix remodeling disrupts chondrocyte differentiation by concerted effects on multiple regulatory factors (2010), Arthritis Rheum., 62, 2370-2381.
[Settle 2010] Settle, S.; Vickery, L.; Nemirovskiy, O.; Vidmar, T.; Bendele, A.; Messing, D.; Ruminski, P.; Schnute, M.; Sunyer, T. Cartilage degradation biomarkers predict efficacy of a novel highly selective matrix metalloproteinase 13 inhibitor in a dog model of osteoarthritis: Multivariate analysis confirmed that modulation of type II collagen aggrecan degradation peptides paralle (2010), Arthritis Rheum., 62, 3006-3015.
[Cheng 2009] Cheng, C.; Tempel, D.; van Haperen, R.; van Damme, L.; Alguer, M.; Krams, R.; de Crom, R. Activation of MMP8 and MMP13 by angiotensin II correlates to severe intra-plaque hemorrhages and collagen breakdown in atherosclerotic lesions with a vulnerable phenotype (2009), Atherosclerosis, 204, 26-33.
[Lu 2010] Lu, D.Y.; Leung, Y.M.; Cheung, C.W.; Chen, Y.R.; Wong, K.L. Glial cell line-derived neurotrophic factor induces cell migration and matrix metalloproteinase-13 expression in glioma cells (2010), Biochem. Pharmacol., 80, 1201-1209.
[Achari 2009] Achari, Y.; Lu, T.; Katzenellenbogen, B.S.; Hart, D.A. Distinct roles for AF-1 and -2 of ER-alpha in regulation of MMP-13 promoter activity (2009), Biochim. Biophys. Acta, 1792, 211-220.
[Li 2009] Li, W.; Hu, Y.; Li, J.; Thomason, J.R.; DeVincentis, D.; Du, X.; Wu, J.; Hotchandani, R.; Rush, T.S.; Skotnicki, J.S.; Tam, S.; Chockalingam, P.S.; Morris, E.A.; Levin, J.I. 3,4-Disubstituted benzofuran P1 MMP-13 inhibitors: optimization of selectivity and reduction of protein binding (2009), Bioorg. Med. Chem. Lett., 19, 4546-4550.
[Mak 2009] Mak, I.W.; Cowan, R.W.; Popovic, S.; Colterjohn, N.; Singh, G.; Ghert, M. Upregulation of MMP-13 via Runx2 in the stromal cell of Giant Cell Tumor of bone (2009), Bone, 45, 377-386.
[Tan 2009a] Tan, T.W.; Yang, W.H.; Lin, Y.T.; Hsu, S.F.; Li, T.M.; Kao, S.T.; Chen, W.C.; Fong, Y.C.; Tang, C.H. Cyr61 increases migration and MMP-13 expression via alphavbeta3 integrin, FAK, ERK and AP-1-dependent pathway in human chondrosarcoma cells (2009), Carcinogenesis, 30, 258-268.
[Lederle 2010] Lederle, W.; Hartenstein, B.; Meides, A.; Kunzelmann, H.; Werb, Z.; Angel, P.; Mueller, M.M. MMP13 as a stromal mediator in controlling persistent angiogenesis in skin carcinoma (2010), Carcinogenesis, 31, 1175-1184.
[Varga 2009] Varga, F.; Rumpler, M.; Spitzer, S.; Karlic, H.; Klaushofer, K. Osteocalcin attenuates T3- and increases vitamin D3-induced expression of MMP-13 in mouse osteoblasts (2009), Endocr. J., 56, 441-450.
[Kim 2009] Kim, K.S.; Oh, d.a..H.; Choi, H.M.; Bang, J.S.; Ryu, C.J.; Kim, J.H.; Yoo, M.C.; Yang, H.I. Pyrrolidine dithiocarbamate, a NF-kappaB inhibitor, upregulates MMP-1 and MMP-13 in IL-1beta-stimulated rheumatoid arthritis fibroblast-like synoviocytes (2009), Eur. J. Pharmacol., 613, 167-175.
[Selvamurugan 2009] Selvamurugan, N.; Shimizu, E.; Lee, M.; Liu, T.; Li, H.; Partridge, N.C. Identification and characterization of Runx2 phosphorylation sites involved in matrix metalloproteinase-13 promoter activation (2009), FEBS Lett., 583, 1141-1146.
[Mak 2010] Mak, I.W.; Seidlitz, E.P.; Cowan, R.W.; Turcotte, R.E.; Popovic, S.; Wu, W.C.; Singh, G.; Ghert, M. Evidence for the role of matrix metalloproteinase-13 in bone resorption by giant cell tumor of bone (2010), Hum. Pathol., 41, 1320-1329.
[Kumamoto 2009] Kumamoto, K.; Fujita, K.; Kurotani, R.; Saito, M.; Unoki, M.; Hagiwara, N.; Shiga, H.; Bowman, E.D.; Yanaihara, N.; Okamura, S.; Nagashima, M.; Miyamoto, K.; Takenoshita, S.; Yokota, J.; Harris, C.C. ING2 is upregulated in colon cancer and increases invasion by enhanced MMP13 expression (2009), Int. J. Cancer, 125, 1306-1315.
[Yang 2011] Yang, L.; Guo, A.; Gu, J.C. c-Jun N-terminal kinase and nuclear factor kappaB mediate nitric oxide-induced expression of matrix metalloproteinase-13 (2011), Int. Orthop., 35, 1261-1266.
[Wargelius 2010] Wargelius, A.; Fjelldal, P.; Grini, A.; Gil-Martens, L.; Kvamme, B.; Hansen, T. MMP-13 (Matrix MetalloProteinase 13) expression might be an indicator for increased ECM remodeling and early signs of vertebral compression in farmed Atlantic salmon (Salmo salar L.) (2010), J. Appl. Ichthyol., 26, 366-371.
[Yang 2009] Yang, C.M.; Hsieh, H.L.; Yao, C.C.; Hsiao, L.D.; Tseng, C.P.; Wu, C.B. Protein kinase C-delta transactivates platelet-derived growth factor receptor-alpha in mechanical strain-induced collagenase 3 (matrix metalloproteinase-13) expression by osteoblast-like cells (2009), J. Biol. Chem., 284, 26040-26050.
[Shimizu 2010] Shimizu, E.; Selvamurugan, N.; Westendorf, J.J.; Olson, E.N.; Partridge, N.C. HDAC4 represses matrix metalloproteinase-13 transcription in osteoblastic cells, and parathyroid hormone controls this repression (2010), J. Biol. Chem., 285, 9616-9626.
[Tan 2009b] Tan, T.W.; Lai, C.H.; Huang, C.Y.; Yang, W.H.; Chen, H.T.; Hsu, H.C.; Fong, Y.C.; Tang, C.H. CTGF enhances migration and MMP-13 up-regulation via alphanybeta3 integrin, FAK, ERK, and NF-kappaB-dependent pathway in human chondrosarcoma cells (2009), J. Cell. Biochem., 107, 345-356.
[Lu 2009] Lu, D.Y.; Yu, W.H.; Yeh, W.L.; Tang, C.H.; Leung, Y.M.; Wong, K.L.; Chen, Y.F.; Lai, C.H.; Fu, W.M. Hypoxia-induced matrix metalloproteinase-13 expression in astrocytes enhances permeability of brain endothelial cells (2009), J. Cell. Physiol., 220, 163-173.
[Hernandez Rios 2009] Hernandez Rios, M.; Sorsa, T.; Obregon, F.; Tervahartiala, T.; Valenzuela, M.A.; Pozo, P.; Dutzan, N.; Lesaffre, E.; Molas, M.; Gamonal, J. Proteolytic roles of matrix metalloproteinase (MMP)-13 during progression of chronic periodontitis: initial evidence for MMP-13/MMP-9 activation cascade (2009), J. Clin. Periodontol., 36, 1011-1017.
[Hong 2009] Hong, H.; Park, Y.K.; Choi, M.S.; Ryu, N.H.; Song, D.K.; Suh, S.I.; Nam, K.Y.; Park, G.Y.; Jang, B.C. Differential down-regulation of COX-2 and MMP-13 in human skin fibroblasts by glucosamine-hydrochloride (2009), J. Dermatol. Sci., 56, 43-50.
[Blaney Davidson 2009] Blaney Davidson, E.N.; Remst, D.F.; Vitters, E.L.; van Beuningen, H.M.; Blom, A.B.; Goumans, M.J.; van den Berg, W.B.; van der Kraan, P.M. Increase in ALK1/ALK5 ratio as a cause for elevated MMP-13 expression in osteoarthritis in humans and mice (2009), J. Immunol., 182, 7937-7945.
[Nuti 2009] Nuti, E.; Casalini, F.; Avramova, S.I.; Santamaria, S.; Cercignani, G.; Marinelli, L.; La Pietra, V.; Novellino, E.; Orlandini, E.; Nencetti, S.; Tuccinardi, T.; Martinelli, A.; Lim, N.H.; Visse, R.; Nagase, H.; Rossello, A. N-O-isopropyl sulfonamido-based hydroxamates: design, synthesis and biological evaluation of selective matrix metalloproteinase-13 inhibitors as potential therapeutic agents for osteoarthritis (2009), J. Med. Chem., 52, 4757-4773.
[Fortier 2010] Fortier, L.A.; Motta, T.; Greenwald, R.A.; Divers, T.J.; Mayr, K.G. Synoviocytes are more sensitive than cartilage to the effects of minocycline and doxycycline on IL-1alpha and MMP-13-induced catabolic gene responses (2010), J. Orthop. Res., 28, 522-528.
[Julovi 2010] Julovi, S.M.; Ito, H.; Nishitani, K.; Jackson, C.J.; Nakamura, T. Hyaluronan inhibits matrix metalloproteinase-13 in human arthritic chondrocytes via CD44 and P38 (2010), J. Orthop. Res., 29, 258-264.
[Tabuchi 2009] Tabuchi, S.; Sakuta, T.; Oyama, T.; Tokuda, M.; Tatsuyama, S.; Kajihara, T.; Nagaoka, S.; Beppu, M.; Sugihara, K.; Ikebe, T.; Shirasuna, K.; Torii, M. Runt-related gene 2 is involved in the inhibition of matrix metalloproteinase-13 expression by roxithromycin in human gingival epithelial cell cultures (2009), J. Periodontal Res., 44, 283-288.
[Kimura 2009] Kimura, H.; Yukitake, H.; Suzuki, H.; Tajima, Y.; Gomaibashi, K.; Morimoto, S.; Funabashi, Y.; Yamada, K.; Takizawa, M. The chondroprotective agent ITZ-1 inhibits interleukin-1beta-induced matrix metalloproteinase-13 production and suppresses nitric oxide-induced chondrocyte death (2009), J. Pharmacol. Sci., 110, 201-211.
[Li 2011] Li, J.J.; Johnson, A.R. Selective MMP13 inhibitors (2011), Med. Res. Rev., 31, 863-894.
[Im 2009] Im, H.; Sharrocks, A.; Lin, X.; Yan, D.; Kim, J.; Van Wijnen, A.; Hipskind, R. Basic fibroblast growth factor induces matrix metalloproteinase-13 via eRK MAP kinase-altered phosphorylation and sumoylation of Elk-1 in human adult articular chondrocytes (2009), Open Access Rheumatol., 1, 151-161.
[Kardesler 2010] Kardesler, L.; Biyikoglu, B.; Cetinkalp, S.; Pitkala, M.; Sorsa, T.; Buduneli, N. Crevicular fluid matrix metalloproteinase-8, -13, and TIMP-1 levels in type 2 diabetics (2010), Oral Dis., 16, 476-481.
[Leonardi 2010] Leonardi, R.; Matthews, J.B.; Caltabiano, R.; Greco, M.; Lombardo, C.; Loreto, C.; Santarelli, A.; Muzio, L.L. MMP-13 expression in keratocyst odontogenic tumour associated with NBCCS and sporadic keratocysts (2010), Oral Dis., 16, 795-800.
[Ahmad 2009b] Ahmad, R.; El Mabrouk, M.; Sylvester, J.; Zafarullah, M. Human osteoarthritic chondrocytes are impaired in matrix metalloproteinase-13 inhibition by IFN-gamma due to reduced IFN-gamma receptor levels (2009), Osteoarthritis Cartilage, 17, 1049-1055.
[Long 2010] Long, D.L.; Loeser, R.F. p38gamma mitogen-activated protein kinase suppresses chondrocyte production of MMP-13 in response to catabolic stimulation (2010), Osteoarthritis Cartilage, 18, 1203-1210.
[Kim 2010] Kim, K.S.; Choi, H.M.; Lee, Y.A.; Choi, I.A.; Lee, S.H.; Hong, S.J.; Yang, H.I.; Yoo, M.C. Expression levels and association of gelatinases MMP-2 and MMP-9 and collagenases MMP-1 and MMP-13 with VEGF in synovial fluid of patients with arthritis (2010), Rheumatol. Int., 31, 543-547.
[Li 2010] Li, C.H.; Cheng, Y.W.; Liao, P.L.; Yang, Y.T.; Kang, J.J. Chloramphenicol causes mitochondrial stress, decreases ATP biosynthesis, induces matrix metalloproteinase-13 expression, and solid-tumor cell invasion (2010), Toxicol. Sci., 116, 140-150.
[Zhang 2010] Zhang, L.; Yang, M.; Yang, D.; Cavey, G.; Davidson, P.; Gibson, G. Molecular interactions of MMP-13 C-terminal domain with chondrocyte proteins (2010), Connect. Tissue Res., 51, 230-239.
[Meierjohann 2010] Meierjohann, S.; Hufnagel, A.; Wende, E.; Kleinschmidt, M.A.; Wolf, K.; Friedl, P.; Gaubatz, S.; Schartl, M. MMP13 mediates cell cycle progression in melanocytes and melanoma cells: in vitro studies of migration and proliferation (2010), Mol. Cancer, 9, 201.